GEP1/GCa-dependent cGMP signaling pathway

Organism: Plasmodium falciparum 3D7
Source: Malaria Parasite Metabolic Pathways (MPMP)

Category: Genetic Information Processing > Gametocytogenesis

Proteins in the map:
- gametogenesis essential protein 1, putative, gep1: PF3D7_0515500
- guanylyl cyclase alfa Gca (EC 4.6.1.2): PF3D7_1138400
